EC 5.6.2.3: DNA 5'-3' helicase (BRENDA) (part 4 of 6)

Protein in Sulfolobus acidocaldarius: studied in [Quaiser 2008, Wu 2012b, Constantinesco 2004, Rudolf 2009]; xpd (Q4JC68) [Rudolf 2006]
Natural substrates and products in Sulfolobus acidocaldarius: ATP + H2O -> ADP + phosphate (the archaeal Rad50-Mre11 complex might act in association with a 5' to 3' exonuclease (NurA) and a bipolar DNA helicase indicating a probable involvement in the initiation step of homologous recombination) [Constantinesco 2004]; ATP + H2O -> ADP + phosphate (can unwind a bubble substrate consistent with a role in nucleotide excision repair) [Rudolf 2009]
Substrates and products in Sulfolobus acidocaldarius: ATP + H2O -> ADP + phosphate (ATP-dependent 5'3' DNA helicases, DNA-dependent ATPase) [Rudolf 2006]; ATP + H2O -> ADP + phosphate (the helicases is able to utilize either 3' or 5' single-stranded DNA extensions for loading and subsequent DNA duplex unwinding) [Constantinesco 2004]; ATP + H2O -> ADP + phosphate (DNA substrates with overhangs of 0, 6 or 9 nucleotides are unwound at similar rates and remain only partially unwound at the end of the reaction. Overhangs of 12, 15 or 20 nucleotides are unwound progressively more quickly and to completion. XPD can overcome single backbone or base modifications in both the translocated and the displaced strand. It can unwind DNA containing the bulky extrahelical adduct fluorescein and a cyclopyrimidine dimer) [Rudolf 2009]
Metals and ions in Sulfolobus acidocaldarius: Fe-S (Fe-S domain is not essential for SaXPD protein stability, the enzyme's ability to bind to single-stranded DNA, or its ATPase activity, but is required for helicase activity) [Wu 2012b]; Iron-sulfur cluster [Rudolf 2006]; Iron-sulfur cluster (is essential for the helicase activity) [Rudolf 2006]
Inhibitors (-) in Sulfolobus acidocaldarius: double-strand DNA binding protein [Rudolf 2009]; single-strand DNA binding protein [Rudolf 2009]
Function in Sulfolobus acidocaldarius: physiological function (in Sulfolobus acidocaldarius, the Mre11 protein and the RadA recombinase might play an active role in the repair of DNA damage introduced by gamma rays and/or may act as DNA damage sensors. The functional interaction between Mre11, Rad50 and the HerA helicase suggest that each protein play different roles when acting on its own or in association with its partners. Interaction of the Mre11 protein with both Rad50 and the HerA bipolar helicase) [Quaiser 2008]
Variants in Sulfolobus acidocaldarius: mutations of the Fe-S domain, including the conserved cysteines, abolishes SaXPD helicase activity and destabilizes tertiary structure, attesting to the structural importance of the Fe-S domain [Wu 2012b]; A349P (mutation destabilizes the Fe-S cluster and abolishes helicase activity) [Rudolf 2006]; C105S (mutant enzyme contains no Fe-S cluster, complete loss of helicase activity) [Rudolf 2006]; C137S (mutant enzyme contains no Fe-S cluster) [Rudolf 2006]; C88S (mutant enzyme contains no Fe-S cluster, complete loss of helicase activity) [Rudolf 2006]; R112H (mutation destabilizes the Fe-S cluster and abolishes helicase activity) [Rudolf 2006]
Crystal structure in Sulfolobus acidocaldarius: all solved XPD structures contain two Rad51/RecQ-like domains (HD1 and HD2) with two additional domains, the Fe-S and Arch domains, inserted between adjacent beta-strands of the central beta-sheet of HD1 [Wu 2012b]
Cloning in Sulfolobus acidocaldarius: expressed in Escherichia coli [Wu 2012b]; expression in Escherichia coli [Rudolf 2006, Constantinesco 2004]
Names used in Sulfolobus acidocaldarius: HerA bipolar helicase [Quaiser 2008]; SaXPD [Wu 2012b]; DNA repair helicase FancJ [Rudolf 2006]; DNA repair helicases XPD [Rudolf 2006]; Saci_0192 (locus name) [Rudolf 2006]; HerA [Constantinesco 2004]; helicase XPD [Rudolf 2009]

Protein in Mus musculus: Twnk (Q8CIW5) [Kaguni 2016]; studied in [Hughes 1997]
Natural substrates and products in Mus musculus: ATP + H2O -> ADP + phosphate [Kaguni 2016]
Substrates and products in Mus musculus: 32P-labeled partial duplex DNA bound to nitrocellulose membranes -> ? (the enzyme unwinds DNA in the 5'-3' direction in relation to the strand to which it binds and has an absolute necessity for single-stranded regions of DNA for the ATPase activity) [Hughes 1997]
Cofactors in Mus musculus: ATP (the DNA helicase displays an identical Km value of 0.6 mM for the hydrolysis of both ATP and dATP) [Hughes 1997]; dATP (the DNA helicase displays an identical Km value of 0.6 mM for the hydrolysis of both ATP and dATP) [Hughes 1997]
Metals and ions in Mus musculus: Mg2+ (required) [Kaguni 2016]; Mg2+ (absolute requirement for Mg2+, 7 mM used in assay conditions) [Hughes 1997]
Activators (+) in Mus musculus: weak stimulation is observed in the presence of Escherichia coli single strand DNA binding protein [Hughes 1997]; NaCl (low concentrations of NaCl (50 mM) stimulate the ATPase activity of the enzyme) [Hughes 1997]; replication protein A (helicase activity is strongly stimulated by RPA on DNA substrates containing duplex regions longer than 18 bp) [Hughes 1997]
Inhibitors (-) in Mus musculus: ssDNA (the ssDNA annealing activity opposes the dsDNA unwinding activity of human mtDNA helicase in the absence of an SSB or a ssDNA trap, and only ssDNA but not dsDNA serves as a competitive inhibitor of annealing activity even though the helicase is shown to bind dsDNA) [Kaguni 2016]; ADP (at a concentration of 2 mM ATP, DNA helicase activity is inhibited 30% by 2 mM ADP) [Hughes 1997]; ATPgammaS (at a concentration of 2 mM ATP, DNA helicase activity is inhibited 38 and 73% by 0.2 and 2 mM ATPgammaS, respectively) [Hughes 1997]; p[NH]ppA is not inhibitory even at 2 mM [Hughes 1997]; N-ethylmaleimide [Hughes 1997]; NaCl (the helicase activity of the enzyme is mildly inhibited by increased salt concentrations of 50 and 100 mM NaCl) [Hughes 1997]
Function in Mus musculus: structure comparisons of human, mouse, and Drosophila melanogaster enzymes, modular architecture, overview. Modelling of the RPD domain [Kaguni 2016]; physiological function (DNA helicases are essential components of the DNA replication, repair and recombination machinery across taxa. The replicative DNA helicases are members of the AAA+ family of ATPases and contain a conserved alpha-beta core structure domain that carries the conserved amino acid sequence motifs required for nucleotide hydrolysis. The ssDNA annealing activity opposes the dsDNA unwinding activity of human mtDNA helicase in the absence of an SSB or a ssDNA trap, and only ssDNA but not dsDNA serves as a competitive inhibitor of annealing activity even though the helicase is shown to bind dsDNA. The ssDNA annealing activity might be involved in recombination-mediated replication, a mtDNA replication mechanism supported by physiological studies of mtDNA replication intermediates from human heart, or possibly in replication fork regression during DNA repair as has been described in prokaryotic and nuclear genomes) [Kaguni 2016]
Localisation in Mus musculus: mitochondrion [Kaguni 2016]
Source tissue in Mus musculus: FM3A cell [Hughes 1997]
Subunits in Mus musculus: x * 28000 + x * 21000, SDS-PAGE [Hughes 1997]
Cloning in Mus musculus: gene Twinkle, sequence comparisons [Kaguni 2016]
Purification in Mus musculus: phosphocellulose column chromatography, Affi-gel 10-RPA affinity column chromatography, and heparin-Sepharose column chromatography [Hughes 1997]
Names used in Mus musculus: mitochondrial replicative DNA helicase [Kaguni 2016]; mtDNA helicase [Kaguni 2016]; replicative mtDNA helicase [Kaguni 2016]; TWINKLE [Kaguni 2016]; TWNK [Kaguni 2016]

Protein in Sulfurisphaera tokodaii: xpd (Q971R4) [Liu 2008]; studied in [Hong 2012]; herA (Q96YR7) [Zhang 2008]; hel308 (Q974S1) [Li 2008]
Natural substrates and products in Sulfurisphaera tokodaii: ATP + H2O; comment, then products: the Hjm protein is essential for cell viability. The StoHjc protein regulates the helicase activity of StoHjm by inducing conformation change of the enzyme. Hjm/Hjc mediated resolution of stalled replication forks is of crucial importance in archaea. A tentative pathway with which Hjm/Hjc interaction could have occurred at stalled replication forks is discussed ADP + phosphate [Hong 2012]; ATP + H2O -> ADP + phosphate (the enzyme physically interacts with StoHjc, the Holliday junction-specific endonuclease from Sulfolobus tokodaii. The unwinding activity of the helicase (StoHjm) is inhibited by StoHjc in vitro. These results may suggest that the Hjm/Hel308 family helicases, in association with Hjc endonucleases, are involved in processing of stalled replication forks) [Li 2008]
Substrates and products in Sulfurisphaera tokodaii: ATP + H2O -> ADP + phosphate (5' to 3' helicase activity) [Liu 2008]; ATP + H2O the Hjm protein is essential for cell viability. The StoHjc protein regulates the helicase activity of StoHjm by inducing conformation change of the enzyme. Hjm/Hjc mediated resolution of stalled replication forks is of crucial importance in archaea. A tentative pathway with which Hjm/Hjc interaction could have occurred at stalled replication forks is discussed; products: ADP + phosphate [Hong 2012]; ATP + H2O StoHjm has two main modules, the N-terminal ATPase and DNA binding module (1–431) and the C-terminal helicase regulation module (414–704). While the N-terminal module is active alone to hydrolyze ATP and to bind different types of DNA substrates, it does not show any helicase activity. DNA unwinding by the StoHjm protein requires the presence of domain III and IV of the C-terminal module in addition to the N-terminal module; products: ADP + phosphate [Hong 2012]; ATP + H2O -> ADP + phosphate (the enzyme unwinds Holliday junction, splayed-armDNA, aswell as 5'- or 3'-overhang with high efficiency) [Zhang 2008]; ATP + H2O -> ADP + phosphate (the enzyme unwinds DNA in both 3'-to-5' and 5'-to-3' directions. The enzyme exhibits structure-specific single-stranded-DNA-annealing and fork regression activities in vitro) [Li 2008]
Metals and ions in Sulfurisphaera tokodaii: Mg2+ (Mg2+-dependent enzyme) [Li 2008]
Activators (+) in Sulfurisphaera tokodaii: dsDNA (ATPase activity of StoHerA is stimulated by ssDNA and dsDNA) [Zhang 2008]; repair proteins Mre11 (stimulates helicase activity) [Zhang 2008]; ssDNA (ATPase activity of StoHerA is stimulated by ssDNA and dsDNA) [Zhang 2008]
Inhibitors (-) in Sulfurisphaera tokodaii: the Holliday junction-specific endonuclease from Sulfolobus tokodaii (StoHjc) inhibits in vitro [Li 2008]
Function in Sulfurisphaera tokodaii: physiological function (the enzyme physically interacts with StoHjc, the Holliday junction-specific endonuclease from Sulfolobus tokodaii. The unwinding activity of the helicase (StoHjm) is inhibited by StoHjc in vitro. These results may suggest that the Hjm/Hel308 family helicases, in association with Hjc endonucleases, are involved in processing of stalled replication forks) [Li 2008]
Variants in Sulfurisphaera tokodaii: E355A (mutation results in loss of ATPase and DNA helicase activities, and also dsDNA-binding ability, indicating that this residue is involved in the coupling of ATP hydrolysis, dsDNA-binding, and helicase activities) [Zhang 2008]
pH optimum in Sulfurisphaera tokodaii: 8 (assay at) [Zhang 2008]
Crystal structure in Sulfurisphaera tokodaii: sitting-drop vapor diffusion at 20°C, 2.25 A crystal structure [Liu 2008]
Names used in Sulfurisphaera tokodaii: helicase XPD [Liu 2008]; STK_13070 (locus name) [Liu 2008]; Holliday junction helicase [Hong 2012]; StoHjm [Hong 2012, Li 2008]; HerA [Zhang 2008]; Hjm/Hel308A DNA helicase [Li 2008]; STK_05900 (locus name) [Li 2008]

Protein in Tequatrovirus T4: studied in [Gauss 1994, Jongeneel 1984, Hacker 1992]
Substrates and products in Tequatrovirus T4: DNA -> ? (the enzyme is a DNA-dependent ATPase and a DNA helicase. DNA in a single-stranded form is strongly preferred. The enzyme can unwind extensive stretches of double-stranded DNA very rapidly, appearing to move with a 5'-3' polarity relative to the single DNA strand to which it initially binds. The protein hydrolyzes ATP and dATP to their respective nucleoside diphosphates in the presence of DNA. Other nucleotides are not detectably hydrolyzed) [Jongeneel 1984]
Cofactors in Tequatrovirus T4: ATP (the enzyme reaction is entirely dependent on the presence of ATP or dATP) [Jongeneel 1984]; dATP (the enzyme reaction is entirely dependent on the presence of ATP or dATP) [Jongeneel 1984]; ATP [Hacker 1992]
Metals and ions in Tequatrovirus T4: Mg2+ (the requirement for Mg2+ is absolute and maximal reaction rates are obtained when the Mg2+ concentration equals the ATP concentration) [Jongeneel 1984]
Activators (+) in Tequatrovirus T4: DNA (single-stranded DNA stimulates the enzyme 5-10times better than double-stranded DNA) [Jongeneel 1984]
Inhibitors (-) in Tequatrovirus T4: adenosine 5 O-(3-thiotriphosphate) (inhibits ATP hydrolysis activity by more than 98%) [Jongeneel 1984]; KCl (the enzyme is inhibited by salt concentrations in excess of 100 mM) [Jongeneel 1984]; not inhibited by adenyl-5-yl (beta,gamma-methy1ene)diphosphonate [Jongeneel 1984]; T4 gene 32 protein (the T4 gene 32 protein, a single-strand-binding, helix-destabilizing protein, competes with the enzyme for binding to single-stranded DNA. Consequently, it seems to inhibit rather than to promote the helicase reaction) [Jongeneel 1984]
IC50 in Tequatrovirus T4: 200 mM for KCl (at pH pH 7.5 and 37°C) [Jongeneel 1984]
Specific activity in Tequatrovirus T4: 0.2 µmol/min/mg (crude extract, at pH 7.5 and 37°C) [Jongeneel 1984]; 162 µmol/min/mg (after 810fold purification, at pH 7.5 and 37°C) [Jongeneel 1984]
Function in Tequatrovirus T4: malfunction (enzyme deletion causes a delay in T4 DNA synthesis at early times of infection) [Gauss 1994]; physiological function (the enzyme unwinds DNA in the 5'-to-3' direction, stimulates the rate of DNA strand displacement DNA synthesis at an in vitro replication fork, and removes DNA-binding proteins that block replication fork movement. The enzyme stimulates both DNA replication and recombination reactions. The protein is involved in the initiation of origin-dependent DNA synthesis) [Gauss 1994]; physiological function (the bacteriophage T4 dda protein is a 5'-3' DNA helicase that stimulates DNA replication and recombination reactions in vitro and plas a role in the initiation of T4 DNA replication in vivo) [Hacker 1992]
Subunits in Tequatrovirus T4: x * 50000, SDS-PAGE [Hacker 1992]; x * 49947, calculated from amino acid sequence [Hacker 1992]
pH stability in Tequatrovirus T4: 6-9 (the enzyme is active over a broad pH range, remaining relatively unaffected between pH 6.0 and 9.0) [Jongeneel 1984]
Cloning in Tequatrovirus T4: expressed in Escherichia coli SG934 cells [Hacker 1992]
Purification in Tequatrovirus T4: DEAE cellulose column chromatography, hydroxyapatite column chromatography, single-stranded DNA-cellulose column chromatography, Norleucine-Sepharose column chromatography, and Mono Q column chromatography [Jongeneel 1984]; single-stranded DNA-cellulose column chromatography and DEAE cellulose column chromatography [Hacker 1992]
Names used in Tequatrovirus T4: dda [Gauss 1994]; dda protein [Jongeneel 1984]; dda DNA helicase [Hacker 1992]

Protein in Mycobacterium tuberculosis: gene dnaB [Zhang 2014a]; studied in [Zhang 2014b]
Natural substrates and products in Mycobacterium tuberculosis: ATP + H2O -> ADP + phosphate [Zhang 2014a]; the enzyme DnaB exhibits strong 5' to 3' helicase and ATPase activities [Zhang 2014a]
Substrates and products in Mycobacterium tuberculosis: the enzyme has both helicase activity (5' to 3' DNA unwinding activity) and single-stranded DNA-dependent ATPase activity. ATP and dATP are preferred over the other NTPs and dNTPs. No helicase activity is detected when nonhydrolyzable ADP is added [Zhang 2014b]
Cofactors in Mycobacterium tuberculosis: ATP (maximum helicase activity in the presence of 2 mM ATP) [Zhang 2014b]
Metals and ions in Mycobacterium tuberculosis: Mg2+ (1.5 mM used in assay conditions) [Zhang 2014b]
Activators (+) in Mycobacterium tuberculosis: single-stranded binding protein (MtbSSB, physical interaction between single-stranded binding protein of Mycobacterium tuberculosis, MtbSSB, and MtbDnaB. The helicase activity of MtbDnaB is stimulated by MtbSSB at low concentrations and inhibited at high concentrations. An MtbSSB mutant with decreased binding affinity for ssDNA can stimulate the helicase activity of MtbDnaB over a wider concentration range than wild-type MtbSSB suggesting that MtbSSB assists in the loading of MtbDnaB on the DNA replication fork) [Zhang 2014a]; ssDNA (the ATPase activity of enzyme DnaB is stimulated in the presence of ssDNA) [Zhang 2014a]; single-stranded binding protein (the helicase activity of the enzyme is stimulated by single-stranded binding protein at low concentrations) [Zhang 2014b]
Inhibitors (-) in Mycobacterium tuberculosis: single-stranded binding protein (MtbSSB, physical interaction between single-stranded binding protein of Mycobacterium tuberculosis, MtbSSB, and MtbDnaB. The helicase activity of MtbDnaB is stimulated by MtbSSB at low concentrations and inhibited at high concentrations. ssDNA-stimulated ATPase activity of DnaB can be inhibited in the presence of SSB, possibly due to the inability of DnaB to bind to the SSB-bound ssDNA) [Zhang 2014a]; single-stranded binding protein (the helicase activity of the enzyme is inhibited by single-stranded binding protein at high concentrations) [Zhang 2014b]
Function in Mycobacterium tuberculosis: an MtbSSB mutant with decreased binding affinity for ssDNA can stimulate the helicase activity of MtbDnaB over a wider concentration range than wild-type MtbSSB suggesting that MtbSSB assists in the loading of MtbDnaB on the DNA replication fork [Zhang 2014a]; physiological function (helicase DnaB is important in the initiation and extension stages of DNA replication. DnaB proteins also exhibit ATPase activity, which provides the energy necessary for their helicase activity, the helicase activity of MtbDnaB has 5' to 3 polarity. The ATPase activity of DnaB is stimulated in the presence of ssDNA) [Zhang 2014a]
Variants in Mycobacterium tuberculosis: construction of an intein-deleted form of DnaB [Zhang 2014a]; R227C (site-directed mutagenesis, mutation in the ATP binding site ARPGVGKS) [Zhang 2014a]
Subunits in Mycobacterium tuberculosis: x * about 50000, SDS-PAGE [Zhang 2014b]
Cloning in Mycobacterium tuberculosis: gene dnaB, overexpression of His-tagged wild-type and mutant enzymes in Escherichia coli strain BL21-CodonPlus (DE3)-RIL [Zhang 2014a]; expressed in Escherichia coli BL21-CodonPlus (DE3)-RIL cells [Zhang 2014b]
Purification in Mycobacterium tuberculosis: recombinant His-tagged wild-type and intein-deleted mutant enzymes fromn Escherichia coli strain BL21-CodonPlus (DE3)-RIL by nicke affinity chromatography [Zhang 2014a]; Ni-NTA agarose column chromatography, and Superdex 200 gel filtration [Zhang 2014b]
Names used in Mycobacterium tuberculosis: DnaB helicase [Zhang 2014a]; MtbDnaB [Zhang 2014a]; dnaB [Zhang 2014b]

Protein in Fromanvirus D29: 80 (Q19XY0) (gene 80) [Bhowmik 2015]
Natural substrates and products in Fromanvirus D29: ATP + H2O -> ADP + phosphate [Bhowmik 2015]; enzyme WCGp80 unwinds DNA in a 5'-3' direction at replication forks in an ATP-dependent manner. DnaB helicases prefer forks as substrates [Bhowmik 2015]
Substrates and products in Fromanvirus D29: ATP + H2O -> ADP + phosphate (enzyme WCGp80 is an ATP-dependent 5'->3' helicase showing low activity with the 5' 23-nt ssDNA tailed fork) [Bhowmik 2015]; no activity with AMP-PNP [Bhowmik 2015]
Metals and ions in Fromanvirus D29: Mg2+ (required) [Bhowmik 2015]
KM in Fromanvirus D29: cooperative binding of ATP [Bhowmik 2015]
Function in Fromanvirus D29: evolution (DnaB are considered to be members of the RecA superfamily. All members of this superfamily, including DnaB, have a conserved C-terminal domain, known as the RecA core. DnaB helicases of the DnaB helicase family may have evolved from single domain RecA core proteins having helicase activities of their own, through the incorporation of additional N-terminal sequences. The helicases can be classified into six super-families of which DnaB which is the replicative helicase in Eubacteria, belongs to Superfamily 4. DnaB helicases are characteristically hexameric in structure. phylogenetic and evolutionary analysis identifies WCGp80 to be related to an ancestor of DnaB helicase family proteins) [Bhowmik 2015]; the DnaB helicase activity is primarily a function of the RecA core although additional N-terminal sequences may be necessary for fine tuning its activity and stability. WCGp80, like several other DnaB helicases, possess tryptophanyl residues within the RecA core region [Bhowmik 2015]; physiological function (the primary function of DNA helicases is to act as motor proteins to unwind double-stranded DNA, RNA and DNA-RNA hybrids. The energy required for this purpose is derived from the hydrolysis of NTP. DnaB helicases are characteristically hexameric in structure and unwind DNA in an unidirectional manner in the 5'-3' direction) [Bhowmik 2015]
Variants in Fromanvirus D29: K201A (site-directed mutagenesis) [Bhowmik 2015]; construction of a thioredoxin-tagged truncated version of WCGp80 protein, thio-DELTAN(1-189)WCGp80, in which the N-terminal sequences are removed, the mutant is fully capable of supporting helicase activity, although its ATP-dependence properties are altered, the substrate saturation curve for ATP in case of the mutant derivative is hyperbolic [Bhowmik 2015]
Subunits in Fromanvirus D29: hexamer (6 * 52000, SDS-PAGE) [Bhowmik 2015]
Molecular weight in Fromanvirus D29: 52000 Da (6 * 52000, SDS-PAGE) [Bhowmik 2015]; 318000 Da (recombinant enzyme, gel filtration) [Bhowmik 2015]
pH optimum in Fromanvirus D29: 7.5-8 (assay at) [Bhowmik 2015]
Temperature optimum in Fromanvirus D29: 37 °C (assay at) [Bhowmik 2015]
Cloning in Fromanvirus D29: gene 80 encoding WCGp80, phylogenetic and evolutionary analysis, cloning in Escherichia coli strains XL1-BLUE and M15, recombinant His6-tagged enzyme expression in Escherichia coli strain Bl21(DE3) [Bhowmik 2015]
Purification in Fromanvirus D29: recombinant His6-tagged enzyme from Escherichia coli strain BL21(DE3) by nickel affinity chromatography and gel filtration [Bhowmik 2015]
Names used in Fromanvirus D29: DnaB class helicase [Bhowmik 2015]; DnaB helicase [Bhowmik 2015]; DnaB type helicase [Bhowmik 2015]; WCGp80 [Bhowmik 2015]; Wildcat Gp80 [Bhowmik 2015]

Protein in Plasmodium falciparum: J7HDV0 [Ahmad 2013a]; studied in [Ahmad 2013b]
Natural substrates and products in Plasmodium falciparum: ATP + H2O -> ADP + phosphate [Ahmad 2013a]; enzyme RuvB1 is an active DNA helicase and translocates in the 5'-3' direction [Ahmad 2013a]
Substrates and products in Plasmodium falciparum: ATP + H2O -> ADP + phosphate (PfRuvB1 is an ATPase and this activity increases significantly in the presence of ssDNA, PfRuvB1 also contains DNA helicase activity and translocates preferentially in 5' to 3' direction, substrates are M13 mp19 ssDNA and oligonucleotides) [Ahmad 2013a]; the enzyme is an ATPase both in the presence and absence of DNA, and this activity increases significantly in the presence of single-stranded DNA. The enzyme also contains DNA helicase activity and translocates preferentially in 5' to 3' direction [Ahmad 2013b]
Metals and ions in Plasmodium falciparum: Mg2+ (required) [Ahmad 2013a]; Mg2+ (1 mM used in assay conditions) [Ahmad 2013b]
Activators (+) in Plasmodium falciparum: ssDNA (activates the ATPase activity of the enzyme) [Ahmad 2013a]
Function in Plasmodium falciparum: evolution (the RuvB family of protein contains two similar kinds of proteins i.e. RuvB1 and RuvB2 from yeast to human. Plasmodium falciparum contains three RuvB proteins (PfRuvB1, PfRuvB2 and PfRuvB3) instead of two. These proteins belong to the AAA+ class of proteins and are critical components of several multiprotein complexes involved in diverse cellular activities. PfRuvB1 shows considerable homology with human as well as yeast RuvB1 and contains Walker motif A and Walker motif B.) [Ahmad 2013a]
Localisation in Plasmodium falciparum: the enzyme PfRuvB1 localizes mainly to the nucleus [Ahmad 2013a]; nucleus [Ahmad 2013b]
Source tissue in Plasmodium falciparum: the enzyme PfRuvB1 is constitutively expressed during all the stages of intraerythrocytic cycle of Plasmodium. falciparum [Ahmad 2013a]
Subunits in Plasmodium falciparum: x * 59000, about, sequence calculation [Ahmad 2013a]; x * about 59000, calculated from amino acid sequence [Ahmad 2013b]
Molecular weight in Plasmodium falciparum: 59000 Da (x * 59000, about, sequence calculation) [Ahmad 2013a]
pH optimum in Plasmodium falciparum: 8 (assay at) [Ahmad 2013a]
Temperature optimum in Plasmodium falciparum: 37 °C (assay at) [Ahmad 2013a]
Cloning in Plasmodium falciparum: expression of recombinant His-tagged enzyme PfRuvB1 in Escherichia coli strain BL21(DE3) and BL21 codon plus in inclusion bodies, a heat shock protocol helps to obtain the PfRuvB1 expression in the soluble fraction [Ahmad 2013a]; expressed in Escherichia coli BL21 (DE3) Codon Plus cells [Ahmad 2013b]
Purification in Plasmodium falciparum: recombinant His-tagged enzyme PfRuvB1 from Escherichia coli strain BL21(DE3) and BL21 codon plus soluble fraction by nickel affinity chromatography to homogeneity [Ahmad 2013a]; Ni-NTA column chromatography [Ahmad 2013b]
Names used in Plasmodium falciparum: RuvB1 [Ahmad 2013a, Ahmad 2013b]

Protein in Dictyostelium discoideum: DDB_G0288209 (Q54J94) [Harman 2018]
Substrates and products in Dictyostelium discoideum: ATP + H2O -> ADP + phosphate (best substrate) [Harman 2018]; CTP + H2O -> CDP + phosphate [Harman 2018]; dATP + H2O -> dADP + phosphate (high activity) [Harman 2018]; dCTP + H2O -> dCDP + phosphate [Harman 2018]; dGTP + H2O -> dGDP + phosphate [Harman 2018]; dTTP + H2O -> dTDP + phosphate [Harman 2018]; GTP + H2O -> GDP + phosphate [Harman 2018]; heterologously expressed recombinant Twm1 possesses nucleoside triphosphatase (NTPase), helicase and primase activity in vitro. Twm1 functions as a 5'->3' helicase which requires open fork-like DNA substrates. Nucleotide phosphate substrate specificity, overview. NTPase activity of Twm1 is also measured in the presence of linear dsDNA (FHA0), circular ssDNA (M13mp18) or linear ssDNA (FHA3.1) [Harman 2018]; UTP + H2O -> UDP + phosphate [Harman 2018]
Activators (+) in Dictyostelium discoideum: DNA (the presence of DNA, especially linear DNA, increases the nucleoside triphosphatase activity of the enzyme) [Harman 2018]
Function in Dictyostelium discoideum: malfunction (Twm1 gene antisense inhibition leads to mitochondrial dysfunction and reduced mtDNA copy number) [Harman 2018]; physiological function (Twm1 is a replicative mitochondrial DNA helicase which is capable of priming DNA for replication. Non-metazoan Twinkle functions in the initiation of mitochondrial DNA replication. Twm1 is important for mitochondrial function as it maintains mitochondrial DNA copy number in vivo. Twm1 is a helicase which unwinds DNA resembling open forks, although it can act upon substrates with a single 3' overhang, albeit less efficiently. Furthermore, unlike human Twinkle, Twm1 has primase activity in vitro. Twinkle helicases function as 5'->3' helicases and, similar to other replicative helicases, form ring-shaped hexamers to unwind dsDNA at the replication fork) [Harman 2018]
Expression in Dictyostelium discoideum: up-regulated (ethidium bromide exposure increases twm1 expression) [Harman 2018]
Localisation in Dictyostelium discoideum: mitochondrion (Twinkle homologue (Twm1) in Dictyostelium discoideum is encoded by the nuclear twm1 gene and targeted to mitochondria) [Harman 2018]
Variants in Dictyostelium discoideum: recombinant expression of antisence Twm1 construct in Dictyostelium discoideum AX2 cells leading to mitochondrial dysfunction and reduced mtDNA copy number. Ethidium bromide exposure increases twm1 expression and results in mtDNA loss from which antisense transformants are less able to recover. Generation of a truncated Twm1 with 599 amino acids and 68 kDa, lacking the first 154 and last 19 amino acids of the full length protein (772 amino acids) [Harman 2018]
pH optimum in Dictyostelium discoideum: 7.5 (assay at) [Harman 2018]
Temperature optimum in Dictyostelium discoideum: 21 °C (assay at) [Harman 2018]
Cloning in Dictyostelium discoideum: gene twm1, Twinkle homologue (Twm1) in Dictyostelium discoideum is encoded by the nuclear twm1 gene and targeted to mitochondria, quantitative PCR enzyme expression analysis, recombinant expression of truncated enzyme in Dictyostelium discoideum AX2 cells and of His-tagged enzyme in Escherichia coli strain BL21 (DE3) [Harman 2018]
Purification in Dictyostelium discoideum: recombinant His-tagged enzyme from Escherichia coli strain BL21 (DE3) by nickel affinity chromatography, dialysis, and ultrafiltration [Harman 2018]
Names used in Dictyostelium discoideum: DDB0187832 (locus name) [Harman 2018]; TWINKLE [Harman 2018]; Twm1 [Harman 2018]

References:
[Quaiser 2008] Quaiser, A.; Constantinesco, F.; White, M.; Forterre, P.; Elie, C. The Mre11 protein interacts with both Rad50 and the HerA bipolar helicase and is recruited to DNA following gamma irradiation in the archaeon Sulfolobus acidocaldarius (2008), BMC Mol. Biol., 9, 25.
[Wu 2012b] Wu, Y.; Brosh, R.M. DNA helicase and helicase-nuclease enzymes with a conserved iron-sulfur cluster (2012), Nucleic Acids Res., 40, 4247-4260.
[Liu 2008] Liu, H.; Rudolf, J.; Johnson, K.A.; McMahon, S.A.; Oke, M.; Carter, L.; McRobbie, A.M.; Brown, S.E.; Naismith, J.H.; White, M.F. Structure of the DNA repair helicase XPD (2008), Cell, 133, 801-812.
[Hong 2012] Hong, Y.; Chu, M.; Li, Y.; Ni, J.; Sheng, D.; Hou, G.; She, Q.; Shen, Y. Dissection of the functional domains of an archaeal Holliday junction helicase (2012), DNA Repair, 11, 102-111.
[Zhang 2008] Zhang, S.; Wei, T.; Hou, G.; Zhang, C.; Liang, P.; Ni, J.; Sheng, D.; Shen, Y. Archaeal DNA helicase HerA interacts with Mre11 homologue and unwinds blunt-ended double-stranded DNA and recombination intermediates (2008), DNA Repair, 7, 380-391.
[Li 2008] Li, Z.; Lu, S.; Hou, G.; Ma, X.; Sheng, D.; Ni, J.; Shen, Y. Hjm/Hel308A DNA helicase from Sulfolobus tokodaii promotes replication fork regression and interacts with Hjc endonuclease in vitro (2008), J. Bacteriol., 190, 3006-3017.
[Rudolf 2006] Rudolf, J.; Makrantoni, V.; Ingledew, W.J.; Stark, M.J.; White, M.F. The DNA repair helicases XPD and FancJ have essential iron-sulfur domains (2006), Mol. Cell., 23, 801-808.
[Constantinesco 2004] Constantinesco, F.; Forterre, P.; Koonin, E.V.; Aravind, L.; Elie, C. A bipolar DNA helicase gene, herA, clusters with rad50, mre11 and nurA genes in thermophilic archaea (2004), Nucleic Acids Res., 32, 1439-1447.
[Rudolf 2009] Rudolf, J.; Rouillon, C.; Schwarz-Linek, U.; White, M.F. The helicase XPD unwinds bubble structures and is not stalled by DNA lesions removed by the nucleotide excision repair pathway (2009), Nucleic Acids Res., 38, 931-941.
[Zhang 2014a] Zhang, H.; Zhang, Z.; Yang, J.; He, Z.G. Functional characterization of DnaB helicase and its modulation by single-stranded DNA binding protein in Mycobacterium tuberculosis (2014), FEBS J., 281, 1256-1266.
[Ahmad 2013a] Ahmad, M.; Tuteja, R. Plasmodium falciparum RuvB1 is an active DNA helicase and translocates in the 5'-3' direction (2013), Gene, 515, 99-109.
[Bhowmik 2015] Bhowmik, P.; Das Gupta, S.K. Biochemical characterization of a mycobacteriophage derived DnaB ortholog reveals new insight into the evolutionary origin of DnaB helicases (2015), PLoS ONE, 10, e0134762.
[Harman 2018] Harman, A.; Barth, C. The Dictyostelium discoideum homologue of Twinkle, Twm1, is a mitochondrial DNA helicase, an active primase and promotes mitochondrial DNA replication (2018), BMC Mol. Biol., 19, 12 .
[Kaguni 2016] Kaguni, L.S.; Oliveira, M.T. Structure, function and evolution of the animal mitochondrial replicative DNA helicase (2016), Crit. Rev. Biochem. Mol. Biol., 51, 53-64 .
[Zhang 2014b] Zhang, H.; Zhang, Z.; Yang, J.; He, Z.G. Functional characterization of DnaB helicase and its modulation by single-stranded DNA binding protein in Mycobacterium tuberculosis (2014), FEBS J., 281, 1256-1266 .
[Ahmad 2013b] Ahmad, M.; Tuteja, R. Plasmodium falciparum RuvB1 is an active DNA helicase and translocates in the 5'-3' direction (2013), Gene, 515, 99-109 .
[Gauss 1994] Gauss, P.; Park, K.; Spencer, T.; Hacker, K. DNA helicase requirements for DNA replication during bacteriophage T4 infection (1994), J. Bacteriol., 176, 1667-1672 .
[Jongeneel 1984] Jongeneel, C.; Formosa, T.; Alberts, B. Purification and characterization of the bacteriophage T4 dda protein. A DNA helicase that associates with the viral helix-destabilizing protein (1984), J. Biol. Chem., 259, 12925-12932 .
[Hacker 1992] Hacker, K.; Alberts, B. Overexpression, purification, sequence analysis, and characterization of the T4 bacteriophage dda DNA helicase (1992), J. Biol. Chem., 267, 20674-20681 .
[Hughes 1997] Hughes, P.; Baldacci, G. A DNA helicase purified by replication protein A (RPA) affinity chromatography from mouse FM3A cells (1997), Nucleic Acids Res., 25, 3881-3888 .